PTPN5
Organism: Homo sapiens
Modification: phosphorylation
Protein name: Tyrosine-protein phosphatase non-receptor type 5

Substrates and sites (the sources may list a subunit or partner of the modifying enzyme):
1. BAK1: Tyr108 [SIGNOR; PMID 20959805]
2. FYN: Tyr420 [REACH, SIGNOR; PMID 11983687, 22840751]
3. GRIN2B: Tyr1474 [REACH, SIGNOR; PMID 20427654, 24012328, 26391783, 27127657, 27457929, 29671352]